Insulin-like Growth Factor Signalling Pathway in Cardiac Development and Regeneration
The Insulin-like Growth Factor Signalling Pathway in Cardiac Development and Regeneration. Sandra Díaz del Moral, et al. Int J Mol Sci. 2022 Jan;23(1):234. PMC8745665, F2

The insulin growth factor signalling pathway in myocardial development. The relative importance of IGFR1 and INSR in the transduction of the mitogenic IGF2 signal has been debated, but IGF1R seems to be the main receptor in the embryonic cardiomyocytes. IGFBPs modulate bioavailability of IGF2. IGF2R is a negative regulator of the system by receptor-mediated endocytosis of IGF2. The main transduction pathways activated by IGF1R are the ERK/MAPK and the PI3K/Akt cascades, leading to proliferation and survival of the cardiomyocytes.

Candidate Homo sapiens genes, from OCR of the figure and alias matching: INSR, IRS1, IRS2, IGF2, FOXO1, CTNNB1, GSK3B, PDK1, IGF2R, M6PR, BAD
Candidate Mus musculus genes, from OCR of the figure and alias matching: ras, Insr, Igf1r, Irs1, Irs2, Igf2, Foxo1, Ctnnb1, Pdk1, Igf2r, M6pr, Bad
